A drug

Properties
* Formula: C192H250N57O107P19S19. 19Na
* Exact mass: 6698.3638
* Mol weight: 6702.95
* Type: Nucleotide Antisense oligonucleotide
* Sequence: d(T-T-G-C-T-T-C-C-A-T-C-T-T-C-C-T-C-G-T-C) (-bond:P-thio)

Efficacy
* Antiviral, Translation inhibitor

Targets
* HPV E2 (mRNA)

Pathways of the targets
* Human papillomavirus infection (ko05165)

Name of this drug: Afovirsen sodium (USAN)
KEGG drug D02783

Classification
* Antimicrobials > Antivirals > Polyprotein cleavage inhibitor > HPV E2 antisense

Comment
* anti-HPV

Cross-references
* CAS: 138330-98-0
* PubChem: 17396941
